PdhR regulon
Vibrio angustum S14, RegPrecise 3

Biological process: Pyruvate metabolism
Effector: Pyruvate
Regulator family: GntR/Others
Regulator locus tag: VAS14_19981
Regulog: PdhR - Vibrionales
Regulator type: Transcription factor
Regulation mode: repressor
Size: 4 genes in 1 operons
Method: comparative genomics reconstruction; positions are relative to the first gene's start codon

Regulated operons:
- pdhR-aceE-aceF-lpdA. Site: ATTGGTAATACCAAT at -70 (score 6.1). Genes: pdhR (VAS14_19981): Transcriptional repressor for pyruvate dehydrogenase complex; aceE (VAS14_19986): Pyruvate dehydrogenase E1 component (EC 1.2.4.1); aceF (VAS14_19991): Dihydrolipoamide acetyltransferase component of pyruvate dehydrogenase complex (EC 2.3.1.12); lpdA (VAS14_19996): Dihydrolipoamide dehydrogenase of pyruvate dehydrogenase complex (EC 1.8.1.4).
